Automatic matches of the figure's words to Homo sapiens gene names (unchecked): PDK1, PTEN, SGK3, TSC2, TSC1, BAD, DEPDC5, CDK1, BCL2, RHEB, MDM2, JUN, MYC, ULK1, CCND2

Caption: PI3K/mTOR signaling cascade. Arrows address downstream signaling, which leads to inhibition or activation of pathway components resulting in growth, survival, and proliferation. Pathway hyperactivation can be induced by mutations of different genes (marked with a red star) leading to genetic overgrowth syndromes or mTORopathies.
Paper: PI3K/mTOR Pathway Inhibition: Opportunities in Oncology and Rare Genetic Diseases. Petra Hillmann, et al. Int J Mol Sci. 2019 Nov;20(22):5792. PMC6888641, F1
Pathway figure: PI3K/mTOR signaling cascade
